Relations of Homo sapiens USP8 in Comparative Toxicogenomics Database, through Pathway Commons
Gene-to-gene relations here were derived automatically, often by joining two papers through a shared chemical. They need not mean that one gene acts on the other.

USP8 controls expression of BBC3.
USP8 has its expression controlled by INS [PMID 28628672].
USP8 is affected by 3-isobutyl-1-methyl-7H-xanthine [PMID 28628672]; CH-223191 [PMID 28655636]; FR900359 [PMID 37730182]; Lactic Acid [PMID 30851411]; Resveratrol [PMID 23557933]; benzo[a]pyrene [PMID 17879257]; bisphenol F [PMID 28628672]; caffeine [PMID 35688186]; coumarin [PMID 35688186]; cysteine protease inhibitor; dexamethasone [PMID 28628672]; dicrotophos [PMID 28302478]; doxorubicin [PMID 29803840]; indometacin [PMID 28628672]; methyl methanesulfonate [PMID 23649840]; ribonucleotide; sodium arsenite [PMID 12016162]; valproic acid [PMID 25979313].